MNXR191852: 7(1)-hydroxychlorophyllide-a,NADPH:oxygen 7(1)-oxidoreductase

Reaction: 7(1)-hydroxychlorophyllide a (MNXM1107778) + H(+) (MNXM1) + O2 (MNXM735438) + NADPH (MNXM738702) = chlorophyllide b (MNXM1108545) + NADP(+) (MNXM5) + 2 H2O (WATER)
Mass and charge balanced.
Compounds:
- 7(1)-hydroxychlorophyllide a (MNXM1107778; chebi:48396), C35H34MgN4O6, charge 0, SMILES C=CC1=C(C)/C2=C/C3=N/C(=C4\C5=C(C(=O)[C@@H]4C(=O)OC)C(C)=C4/C=C6\N=C(/C=C/1N2[Mg]N45)C(CO)=C6CC)[C@@H](CCC(=O)O)[C@@H]3C
- H(+) (MNXM1; mnx:PROTON), H, charge 1, SMILES [H+]
- O2 (MNXM735438; chebi:15379), O2, charge 0, SMILES O=O
- NADPH (MNXM738702; chebi:57783), C21H26N7O17P3, charge -4, SMILES NC(=O)C1=CN([C@@H]2O[C@H](COP(=O)([O-])OP(=O)([O-])OC[C@H]3O[C@@H](N4C=NC5=C4N=CN=C5N)[C@H](OP(=O)([O-])[O-])[C@@H]3O)[C@@H](O)[C@H]2O)C=CC1
- chlorophyllide b (MNXM1108545; chebi:38209), C35H32MgN4O6, charge 0, SMILES C=CC1=C2/C=C3\N=C(/C=C4/C(C)=C5C(=O)[C@H](C(=O)OC)C6=C5N4[Mg]N2C(=C1C)/C=C1\N=C6[C@@H](CCC(=O)O)[C@@H]1C)C(CC)=C3C=O
- NADP(+) (MNXM5; chebi:58349), C21H25N7O17P3, charge -3, SMILES NC(=O)C1=CC=C[N+]([C@@H]2O[C@H](COP(=O)([O-])OP(=O)([O-])OC[C@H]3O[C@@H](N4C=NC5=C4N=CN=C5N)[C@H](OP(=O)([O-])[O-])[C@@H]3O)[C@@H](O)[C@H]2O)=C1
- H2O (WATER; mnx:WATER), H2O, charge 0, SMILES [H]O[H]
EC numbers: 1.13.12.14 (Transferred entry: 1.14.13.122); 1.14.13.122 (chlorophyllide a oxygenase)

The same reaction in each source database:
- KEGG R08204 (7(1)-hydroxychlorophyllide-a,NADPH:oxygen 7(1)-oxidoreductase): 7(1)-Hydroxychlorophyllide a + Oxygen + NADPH + H+ <=> Chlorophyllide b + 2 H2O + NADP+
- ModelSEED rxn11738 (7(1)-hydroxychlorophyllide-a,NADPH:oxygen 7(1)-oxidoreductase; 71-hydroxychlorophyllide a monooxygenase; CAO; R08204; chlorophyll-b synthase; chlorophyllide a oxygenase; chlorophyllide-a:oxygen 71-oxidoreductase): NADPH + O2 + H+ + 7-Hydroxychlorophyllide a = 2 H2O + NADP + Chlorophyllide b
- ModelSEED rxn24368 (71-hydroxychlorophyllide a monooxygenase; 7(1)-hydroxychlorophyllide-a,NADPH:oxygen 7(1)-oxidoreductase; CAO; RXN-7677.d; chlorophyll-b synthase; chlorophyllide a oxygenase; chlorophyllide-a:oxygen 71-oxidoreductase): NADPH + O2 + H+ + 7-Hydroxychlorophyllide a = 2 H2O + NADP + Chlorophyllide b
